Relations of Homo sapiens beta-D-GalNAc-(1->4)-[alpha-Neu5Ac-(2->3)]-beta-D-Gal-(1->4)-beta-D-Glc-(1<->1')-Cer(1-) in Recon X, through Pathway Commons
Pathway Commons derived these pairs by rule from the database's reactions. Any PMIDs belong to those reactions, and may not test the pair.

beta-D-GalNAc-(1->4)-[alpha-Neu5Ac-(2->3)]-beta-D-Gal-(1->4)-beta-D-Glc-(1<->1')-Cer(1-) is produced from UDP-N-acetyl-D-galactosamine(2-) [PMID 1601877]; alpha-N-acetylneuraminosyl-(2->3)-beta-D-galactosyl-(1->4)-beta-D-glucosyl-(1<->1')-N-acylsphingosine(1-) [PMID 1601877].
beta-D-GalNAc-(1->4)-[alpha-Neu5Ac-(2->3)]-beta-D-Gal-(1->4)-beta-D-Glc-(1<->1')-Cer(1-) is used to produce UDP(3-); alpha-N-acetylneuraminosyl-(2->3)-[beta-D-galactosyl-(1->3)-N-acetyl-beta-D-galactosaminyl-(1->4)]-beta-D-galactosyl-(1->4)-beta-D-glucosyl-(1<->1')-N-acylsphingosine.
beta-D-GalNAc-(1->4)-[alpha-Neu5Ac-(2->3)]-beta-D-Gal-(1->4)-beta-D-Glc-(1<->1')-Cer(1-) reacts with UDP-D-galactose(2-).